Sitagliptin Drug Metabolism Action Pathway (PW145344)

Organism: Homo sapiens
Category: Drug Action

Compounds and other labels in the diagram
Sitagliptin